One subsystem of OptFlux repository model iLB1027, a genome-scale metabolic model of an organism that the file does not name: 2 reactions and 2 genes.
The model file names no subsystems; reactions are grouped by the subsystem or pathway that their identifiers have in BiGG, VMH, KEGG or MetaCyc, so a group may be only a fragment of its pathway.

1. 4'-Phosphopantothenate:L-cysteine ligase (CTP), EC 6.3.2.5
   L-Cysteine + CTP + D-4'-Phosphopantothenate => (R)-4'-Phosphopantothenoyl-L-cysteine + CMP + Diphosphate + H+  (mitochondrion)
   Genes: G_303306

2. D-pantoate:beta-alanine ligase (AMP-forming), EC 6.3.2.1
   (R)-Pantoate + ATP + Beta-alanine => AMP + Pantothenate + Diphosphate + H+  (mitochondrion)
   Genes: G_300959

Subsystem: Cofactor biosynthesis: Pantothenate and CoA biosynthesis